TMEM45A
Organism: Homo sapiens
Identifier: Q9NWC5
Protein name: Transmembrane protein 45A

Regulation collected from pathway and interaction resources:
1. AR (Androgen receptor) regulates transcription of TMEM45A [HTRIdb; PMID 20610535]

Intercellular roles and location: intracellular, transmembrane